A human disease entry

[Genes]
  MYH7 (myosin heavy chain 7)

This disease is Laing distal myopathy.
KEGG disease H01977
Also called: Myopathy, distal 1 (MPD1)
Category: Nervous system disease; Musculoskeletal disease

Laing distal myopathy (MPD1) is an early onset autosomal dominant distal myopathy. Selective weakness of the anterior tibial muscles is followed by weakness of the finger extensors and of selected proximal muscle groups, such as the abductors and rotators. This disease is caused by mutations in MYH7, the gene encoding the myosin heavy chain, which is expressed in type 1 fibers of skeletal muscle and in the heart.

[Parent group]
  Distal myopathy

[Classification]
  Human diseases in ICD-11 classification > 08 Diseases of the nervous system > Diseases of neuromuscular junction or muscle > Primary disorders of muscles > 8C75  Distal myopathies

[Cross-references]
  ICD-11: 8C75
  MeSH: D049310
  OMIM: 160500

[References]
  Darin N et al. New skeletal myopathy and cardiomyopathy associated with a missense mutation in MYH7. Neurology 68:2041-2 (2007) doi:10.1212/01.wnl.0000264430.55233.72
  Meredith C et al. Mutations in the slow skeletal muscle fiber myosin heavy chain gene (MYH7) cause laing early-onset distal myopathy (MPD1). Am J Hum Genet 75:703-8 (2004) doi:10.1086/424760
